Protein complexes predicted from mass spectrometry experiments, hu.MAP 3.0, confidence level 2 of 6 (1 is the highest)
Organism: Homo sapiens

Complex 07629.1: NPC1, DIPK1A, DIPK1B, SUSD1
Complex 07630.1: SHQ1, NHP2
Complex 07631.1: ACKR5, HSD11B2, LIPE, UBE3B, PLPP6, CLMN
Complex 07632.1: MBLAC2, AGTRAP, TMEM230, FLRT3
Complex 07633.1: VAV1, PLBD1
Complex 07634.1: RGS10, IL1R2, PRR30, DSTYK, CMTR1, NUDT16
Complex 07635.1: HNRNPR, SYNCRIP, KHDRBS3, HNRNPAB
Complex 07636.1: FAM170A, CSNK1A1L
Complex 07637.1: JCHAIN, PIGR, C6orf58, C10orf53, ZNF491, MUC7, ZG16B, CRNN
Complex 07638.1: FHL2, RASL12
